Sodium L-ascorbic acid 2-phosphate
KEGG compound C18341
Also called: VCP-NA

Properties:
Formula: C6H9O9P. 3Na
Exact mass: 324.9677
Mol weight: 325.07

Cross-references:
CAS: 66170-10-3
PubChem: 124489015
